# PSPH
Type: protein
Organism: Homo sapiens
Identifier: P78330
Protein name: Phosphoserine phosphatase

Targets:
- PSPH up-regulates the quantity of L-serine (chemical) by chemical modification. PMID 12213811
- PSPH down-regulates the quantity of O-phosphonato-L-serine(2-) (small molecule) by chemical modification. PMID 12213811